Reaction: (4R)-4-hydroxysphinganine ceramide,ferrocytochrome b5:oxygen oxidoreductase (8,9-cis-dehydrogenating)
KEGG reaction R11010

Equation
Phytoceramide + 2 Ferrocytochrome b5 + Oxygen + 2 H+ <=> (4R,8Z)-4-Hydroxysphing-8-enine ceramide + 2 Ferricytochrome b5 + 2 H2O

Compounds
- H2O (C00001, H2O)
- Oxygen (C00007, O2)
- H+ (C00080, H)
- Ferricytochrome b5 (C00996)
- Ferrocytochrome b5 (C00999)
- Phytoceramide (C12145, C19H38NO4R)
- (4R,8Z)-4-Hydroxysphing-8-enine ceramide (C21025, C19H36NO4R)

Substrate-product pairs
- Phytoceramide / (4R,8Z)-4-Hydroxysphing-8-enine ceramide (RC00917)

Enzymes
- sphingolipid 8-(E/Z)-desaturase (EC 1.14.19.29)

Cross-references
- RHEA: 46275
